# SSH4 family protein
KEGG ortholog K28544
Symbol: SSH4, EAR1

## Functional classification
- KEGG Orthology (KO) > Brite Hierarchies > Protein families: genetic information processing > Membrane trafficking
- Membrane trafficking > Endosome - Lysosome transport > Others > Others

## Genes in model organisms
- Saccharomyces cerevisiae (budding yeast): SSH4, EAR1
- Schizosaccharomyces pombe (fission yeast): ear1

## References
- Fujimura H. Molecular cloning of Saccharomyces cerevisiae MLF4/SSH4 gene which confers the immunosuppressant leflunomide resistance. Biochem Biophys Res Commun 246:378-81 (1998) PMID:9610367
